Possible Homo sapiens genes, matched automatically to the figure's text: ATP8A2, WDTC1, APRT, MFAP1, SLC25A1

Caption: Overlay of proteomic and metabolomic analysis for two metabolic pathways: (A) arginine biosynthesis, and (B) CTP biosynthesis. Proteins and metabolites identified by proteomics and metabolomics experiments which displayed a fold change greater than 1.5 between cultures are highlighted in color; red indicates a greater concentration in the I. hospitalis-only culture, while blue indicates a greater concentration in the I. hospitalis-N. equitans co-culture.
Paper: Untargeted metabolomics studies employing NMR and LC-MS reveal metabolic coupling between Nanoarcheum equitans and its archaeal host Ignicoccus hospitalis. Timothy Hamerly, et al. Metabolomics. 2015 Aug 1;11(4):895-907. PMC4529127, F4
Pathway figure: Untargeted metabolomics studies employing NMR and LC-MS reveal metabolic coupling between Nanoarcheum equitans and its archaeal host Ignicoccus hospitalis
